1-(5-bromofur-2-il)-2-bromo-2-nitroethene
Homo sapiens, Comparative Toxicogenomics Database, MeSH C106444

Effects on cell and tissue processes:
- 1-(5-bromofur-2-il)-2-bromo-2-nitroethene results in decreased cell population proliferation, in Blood, Lymphocytes, Cells, Cultured (PMID 9186572)
- 1-(5-bromofur-2-il)-2-bromo-2-nitroethene results in increased sister chromatid segregation, in Blood, Lymphocytes, Cells, Cultured (PMID 9186572)
